Possible Homo sapiens genes, matched automatically to the figure's text: CELA2A, CCL27, CXCR2, VEGFC, CXCR1
Possible Mus musculus genes, matched automatically to the figure's text: Cela2a, Cxcr2, Ve, Cxcr1

Caption: Ingenuity Pathway Analysis (IPA), prediction network of the T1DM conditions presented in this study with the upregulation (red) of miR-126-5p, IL-7, TNF-α, VEGF-C, CXCR1, CXCR2 and glucose. Orange signifies predicted activation of a molecule or biological function. Paler orange shades signify a prediction of less activation. Blue signifies inhibition of a molecule or biological function. White represents a molecule or biological function is unchanged. Orange lines represent stimulation, blues lines represent inhibition, the black lines represent a correlation, grey lines represent reciprocal stimulation and inhibition, and purple lines represents simultaneous stimulation and inhibition. Solid un-interrupted lines represent a direct action and dashed interrupted lines represent an indirect action. Alanine aminotransferase (ALT)
Paper: MiR-126, IL-7, CXCR1/2 receptors, inflammation and circulating endothelial progenitor cells: The study on targets for treatment pathways in a model of subclinical cardiovascular disease (type 1 diabetes mellitus). David J. Coulson, et al. J Transl Med. 2021;19:140. PMC8051073, F4
Pathway figure: Ingenuity Pathway Analysis (IPA), prediction network of the T1DM conditions presented in this study with the upregulation (red) of miR-126-5p, IL-7, TNFA, VEGF-C, CXCR1, CXCR2 and glucose
